A logical model


Species
- YAP1/WWTR1_complex: symbol csa1; levels 0-1; hgnc 16262; GeneID 10413; UniProt P46937 YAP1; hgnc 24042; GeneID 25937; UniProt Q9GZV5 WWTR1
- Arp2/3_complex: symbol csa100; levels 0-1; hgnc ACTR2; hgnc ACTR3; hgnc ARPC2; hgnc ARPC4; hgnc ARPC5; hgnc ARPC3
- SMAD3/SMAD7_complex: symbol csa55; levels 0-1; hgnc 6769; GeneID 4088; UniProt P84022 SMAD3; hgnc 6773; GeneID 4092; UniProt O15105 SMAD7
- IL1R_complex_Cytosol: symbol csa131; levels 0-1; hgnc 5993; GeneID 3554; UniProt P14778 IL1R1; hgnc 5995; GeneID 3556; UniProt Q9NPH3 IL1RAP
- EGFR_complex: symbol csa16; levels 0-1; hgnc 3236; GeneID 1956; UniProt P00533 EGFR; GeneID 2064; GeneID 2065; GeneID 2066; UniProt P04626 ERBB2; UniProt P21860 ERBB3
- TNF/TNFR1_complex: symbol csa41; levels 0-1; hgnc 11892; GeneID 7124; UniProt P01375 TNF; hgnc 11916; GeneID 7132; UniProt P19438 TNFRSF1A
- RELA/p50_complex: symbol csa27; levels 0-1; hgnc 9955; GeneID 5970; UniProt Q04206 RELA; hgnc NFKB1
- RELA/p50/NFKBIA_complex: symbol csa29; levels 0-1; hgnc 9955; GeneID 5970; UniProt Q04206 RELA; GeneID 4792; GeneID 4793; GeneID 4794; UniProt P25963 NFKBIA; UniProt Q15653 NFKBIB
- IkB/RELB/p50_complex: symbol csa23; levels 0-1; hgnc 9956; GeneID 5971; UniProt Q01201 RELB; hgnc NFKB1; GeneID 4792; GeneID 4793; GeneID 4794; UniProt P25963 NFKBIA
- IkBkG/p50_complex: symbol csa25; levels 0-1; hgnc 9956; GeneID 5971; UniProt Q01201 RELB; hgnc 5961; GeneID 8517; UniProt Q9Y6K9 IKBKG
- IKK complex_complex: symbol csa20; levels 0-1; GeneID 4792; GeneID 4793; GeneID 4794; UniProt P25963 NFKBIA; UniProt Q15653 NFKBIB; UniProt O00221 NFKBIE; hgnc 1974; GeneID 1147
- TNF/TNFR2_complex: symbol csa43; levels 0-1; hgnc 11892; GeneID 7124; UniProt P01375 TNF; hgnc 11917; GeneID 7133; UniProt P20333 TNFRSF1B
- PLAU/PLAUR/GP130_complex: symbol csa46; levels 0-1; hgnc 9053; GeneID 5329; UniProt Q03405 PLAUR; hgnc 9052; GeneID 5328; UniProt P00749 PLAU; hgnc 6021; GeneID 3572
- MIF/CD74_complex: symbol csa17; levels 0-1; hgnc 7097; GeneID 4282; UniProt P14174 MIF; hgnc 1697; GeneID 972; UniProt P04233 CD74
- PDGF/PDGFRA_complex: symbol csa14; levels 0-1; GeneID 5154; GeneID 5155; GeneID 56034; UniProt P04085 PDGFA; UniProt P01127 PDGFB; UniProt Q9NRA1 PDGFC
- TGFB/TGFBR1-2_complex: symbol csa13; levels 0-1; hgnc 11773; GeneID 7048; UniProt P37173 TGFBR2; hgnc 11772; GeneID 7046; UniProt P36897 TGFBR1; GeneID 7040; GeneID 7042
- IFNGR_complex: symbol csa44; levels 0-1; hgnc 5438; GeneID 3458; UniProt P01579 IFNG; hgnc 5440; GeneID 3460; UniProt P38484 IFNGR2; hgnc 5439; GeneID 3459
- mTORC1_complex: symbol csa117; levels 0-1; hgnc MTOR; hgnc RPTOR; hgnc MLST8; hgnc DEPTOR; hgnc AKT1S1
- LIF/LIFR/GP130_complex: symbol csa87; levels 0-1; hgnc 6021; GeneID 3572; UniProt P40189 IL6ST; hgnc 6596; GeneID 3976; UniProt P15018 LIF; hgnc 6597; GeneID 3977
- SMAD3/SMAD4_complex: symbol csa12; levels 0-1; hgnc 6769; GeneID 4088; UniProt P84022 SMAD3; hgnc 6770; GeneID 4089; UniProt Q13485 SMAD4
- SMAD2/SMAD7_complex: symbol csa54; levels 0-1; hgnc 6773; GeneID 4092; UniProt O15105 SMAD7; hgnc 6768; GeneID 4087; UniProt Q15796 SMAD2
- Myosin_Phosphatase_complex: symbol csa84; levels 0-1; hgnc 7618; GeneID 4659; UniProt O14974 PPP1R12A; GeneID 5499; GeneID 5500; GeneID 5501; UniProt P62136 PPP1CA; UniProt P62140 PPP1CB
- OSM/IL6R_complex: symbol csa127; levels 0-1; hgnc 6019; GeneID 3570; UniProt P08887 IL6R; hgnc 6021; GeneID 3572; UniProt P40189 IL6ST
- ITGA11/ITGB1_complex_Cytosol: symbol csa68; levels 0-1; hgnc 6153; GeneID 3688; UniProt P05556 ITGB1; hgnc 6136; GeneID 22801; UniProt Q9UKX5 ITGA11
- ITGA2/ITGB1_complex_Cytosol_active: symbol csa61; levels 0-1; hgnc 6137; GeneID 3673; UniProt P17301 ITGA2; hgnc 6153; GeneID 3688; UniProt P05556 ITGB1
- ITGAV/ITGB5_complex_Cytosol_active: symbol csa66; levels 0-1; hgnc 6150; GeneID 3685; UniProt P06756 ITGAV; hgnc 6160; GeneID 3693; UniProt P18084 ITGB5
- ITGAV/ITGB6_complex_Cytosol: symbol csa67; levels 0-1; hgnc 6161; GeneID 3694; UniProt P18564 ITGB6; hgnc 6150; GeneID 3685; UniProt P06756 ITGAV
- ITGAV/ITGB5_complex_Cytosol: symbol csa64; levels 0-1; hgnc 6150; GeneID 3685; UniProt P06756 ITGAV; hgnc 6160; GeneID 3693; UniProt P18084 ITGB5
- ITGAV/ITGB3_complex_Cytosol_active: symbol csa65; levels 0-1; hgnc 6156; GeneID 3690; UniProt P05106 ITGB3; hgnc 6150; GeneID 3685; UniProt P06756 ITGAV
- ITGA1/ITGB1_complex_Cytosol_active: symbol csa62; levels 0-1; hgnc 6134; GeneID 3672; UniProt P56199 ITGA1; hgnc 6153; GeneID 3688; UniProt P05556 ITGB1
- ITGA1/ITGB1_complex_Cytosol: symbol csa2; levels 0-1; hgnc 6134; GeneID 3672; UniProt P56199 ITGA1; hgnc 6153; GeneID 3688; UniProt P05556 ITGB1
- ITGB1/ITGA5_complex_Cytosol_active: symbol csa74; levels 0-1; hgnc 6153; GeneID 3688; UniProt P05556 ITGB1; hgnc 6141; GeneID 3678; UniProt P08648 ITGA5
- ITGB1/ITGA5_complex_Cytosol: symbol csa70; levels 0-1; hgnc 6153; GeneID 3688; UniProt P05556 ITGB1; hgnc 6141; GeneID 3678; UniProt P08648 ITGA5
- ITGAV/ITGB6_complex_Cytosol_active: symbol csa77; levels 0-1; hgnc 6161; GeneID 3694; UniProt P18564 ITGB6; hgnc 6150; GeneID 3685; UniProt P06756 ITGAV
- Large_Latent_Complex_complex_extracellular: symbol csa78; levels 0-1; fixed; GeneID 4052; GeneID 4053; GeneID 4054; GeneID 8425; UniProt Q14766 LTBP1; UniProt Q14767 LTBP2; UniProt Q9NS15 LTBP3; UniProt Q8N2S1 LTBP4
- MYOSIN_II_complex_Cytosol_active: symbol csa81; levels 0-1; GeneID 10398; GeneID 10627; GeneID 103910; UniProt P24844 MYL9; UniProt P19105 MYL12A; UniProt O14950 MYL12B; GeneID 4627; GeneID 4628
- MYOSIN_II_complex_Cytosol: symbol csa80; levels 0-1; GeneID 4637; GeneID 140465; UniProt P60660 MYL6; UniProt P14649 MYL6B; GeneID 10398; GeneID 10627; GeneID 103910; UniProt P24844 MYL9
- EP300/STAT1_complex: symbol csa56; levels 0-1; hgnc 11362; GeneID 6772; UniProt P42224 STAT1; hgnc 3373; GeneID 2033; UniProt Q09472 EP300
- EP300/CREBBP_complex: symbol csa57; levels 0-1; hgnc 2348; GeneID 1387; UniProt Q92793 CREBBP; hgnc 3373; GeneID 2033; UniProt Q09472 EP300
- LIFR/GP130_complex: symbol csa86; levels 0-1; hgnc 6597; GeneID 3977; UniProt P42702 LIFR; hgnc 6021; GeneID 3572; UniProt P40189 IL6ST
- SMAD2/SMAD4_complex: symbol csa11; levels 0-1; hgnc 6768; GeneID 4087; UniProt Q15796 SMAD2; hgnc 6770; GeneID 4089; UniProt Q13485 SMAD4
- PLAUR/GP130_complex: symbol csa88; levels 0-1; hgnc 6021; GeneID 3572; UniProt P40189 IL6ST; hgnc 9053; GeneID 5329; UniProt Q03405 PLAUR
- CXCL12/CXCR4_complex: symbol csa109; levels 0-1; hgnc CXCR4; hgnc 10672; GeneID 6387; UniProt P48061 CXCL12
- CDC42_complex: symbol csa82; levels 0-1; hgnc 1736; GeneID 998; UniProt P60953 CDC42
- RAS_complex: symbol csa98; levels 0-1; GeneID 4893; GeneID 3845; GeneID 3265; UniProt P01111 NRAS; UniProt P01116 KRAS; UniProt P01112 HRAS
- HGF/MET_complex: symbol csa96; levels 0-1; hgnc 4893; GeneID 3082; UniProt P14210 HGF; hgnc 7029; GeneID 4233; UniProt P08581 MET
- RAC1_2_complex: symbol csa91; levels 0-1; GeneID 5879; GeneID 5880; UniProt P63000 RAC1; UniProt P15153 RAC2
- RHOA_complex: symbol csa72; levels 0-1; hgnc 667; GeneID 387; UniProt P61586 RHOA
- IGF2/IGF2R_complex: symbol csa102; levels 0-1; hgnc IGF2R; hgnc 5466; GeneID 3481; UniProt P01344 IGF2
- SMO/PTCH_complex: symbol csa105; levels 0-1; hgnc SMO
- Large_Latent_Complex_complex_Secreted compartment: symbol csa108; levels 0-1; GeneID 4052; GeneID 4053; GeneID 4054; GeneID 8425; UniProt Q14766 LTBP1; UniProt Q14767 LTBP2; UniProt Q9NS15 LTBP3; UniProt Q8N2S1 LTBP4
- PGE2/PTGER2_complex: symbol csa40; levels 0-1; hgnc 9594; GeneID 5732; UniProt P43116 PTGER2
- GAST/CCKBR_complex: symbol csa110; levels 0-1; hgnc GAST
- PKC/DAG_complex: symbol csa111; levels 0-1
- IQGAP1/TGFBR2_complex: symbol csa112; levels 0-1; hgnc IQGAP1; hgnc 11773; GeneID 7048; UniProt P37173 TGFBR2
- NADPH oxidase_4_complex: symbol csa115; levels 0-1; hgnc POLDIP2; hgnc NOX4; hgnc CYBA; CHEBI:30413
- PIP3/PDKP1_complex: symbol csa48; levels 0-1; hgnc 8809; GeneID 5163; UniProt Q15118 PDK1
- ITGA2/ITGB1_complex_Cytosol: symbol csa60; levels 0-1; hgnc 6137; GeneID 3673; UniProt P17301 ITGA2; hgnc 6153; GeneID 3688; UniProt P05556 ITGB1
- Microtubule_complex: symbol csa121; levels 0-1; GeneID 7846; GeneID 10376; GeneID 84790; GeneID 7278; GeneID 113457; GeneID 112714; GeneID 7277; GeneID 51807
- FGFR/FGF2_complex: symbol csa122; levels 0-1; hgnc 3688; GeneID 2260; UniProt P11362 FGFR1
- FGFR/FGF1_complex: symbol csa123; levels 0-1; hgnc 3688; GeneID 2260; UniProt P11362 FGFR1
- FGFR/FGF3_complex: symbol csa124; levels 0-1; hgnc 3688; GeneID 2260; UniProt P11362 FGFR1
- FGFR/FGF4_complex: symbol csa125; levels 0-1; hgnc 3688; GeneID 2260; UniProt P11362 FGFR1
- ITGA11/ITGB1_complex_Cytosol_active: symbol csa69; levels 0-1; hgnc 6153; GeneID 3688; UniProt P05556 ITGB1; hgnc 6136; GeneID 22801; UniProt Q9UKX5 ITGA11
- ITGAV/ITGB3_complex_Cytosol: symbol csa63; levels 0-1; hgnc 6150; GeneID 3685; UniProt P06756 ITGAV; hgnc 6156; GeneID 3690; UniProt P05106 ITGB3
- IL6/IL6R_complex: symbol csa37; levels 0-1; hgnc 6019; GeneID 3570; UniProt P08887 IL6R; hgnc 6021; GeneID 3572; UniProt P40189 IL6ST; hgnc 6018; GeneID 3569
- IL6R_complex: symbol csa35; levels 0-1; hgnc 6019; GeneID 3570; UniProt P08887 IL6R; hgnc 6021; GeneID 3572; UniProt P40189 IL6ST
- IL1R_complex_Cytosol: symbol csa132; levels 0-1; hgnc 5993; GeneID 3554; UniProt P14778 IL1R1; hgnc 5995; GeneID 3556; UniProt Q9NPH3 IL1RAP
- LUBAC_complex: symbol csa133; levels 0-1; hgnc 16031; GeneID 55072; UniProt Q96EP0 RNF31; hgnc 25321; GeneID 81858; UniProt Q9H0F6 SHARPIN; hgnc 15864; GeneID 10616
- MAP3K7/TAB_complex: symbol csa134; levels 0-1
- RYR2/TRDN/ASPH_complex: symbol csa136; levels 0-1; fixed
- RYR2/TRDN/ASPH/HRC/CASQ2_complex: symbol csa137; levels 0-1
- PLCG1/IP3R_complex: symbol csa138; levels 0-1
- Markers_of_fibroblast_activation_phenotype: symbol sa1; levels 0-1
- ACTA1: symbol sa2; levels 0-1; hgnc 130; GeneID 59; UniProt P62736 ACTA2
- TNC: symbol sa3; levels 0-1; hgnc 5318; GeneID 3371; UniProt P24821 TNC
- FAP: symbol sa7; levels 0-1; hgnc 3590; GeneID 2191; UniProt Q12884 FAP
- TGFB3_extracellular: symbol sa10; levels 0-1; GeneID 7040; GeneID 7042; GeneID 7043; UniProt P01137 TGFB1; UniProt P61812 TGFB2; UniProt P10600 TGFB3
- EGF_extracellular: symbol sa13; levels 0-1; fixed; hgnc 3229; GeneID 1950; UniProt P01133 EGF
- PDGF_extracellular: symbol sa14; levels 0-1; fixed; GeneID 5154; GeneID 5155; GeneID 56034; UniProt P04085 PDGFA; UniProt P01127 PDGFB; UniProt Q9NRA1 PDGFC
- FGF2_extracellular: symbol sa15; levels 0-1; fixed; hgnc 3676; GeneID 2247; UniProt P09038 FGF2
- Growth_factors_production_phenotype: symbol sa19; levels 0-1
- Tumor_growth_phenotype: symbol sa20; levels 0-1
- EGF_Cytosol: symbol sa24; levels 0-1; hgnc 3229; GeneID 1950; UniProt P01133 EGF
- Immune_system_modulation_phenotype: symbol sa27; levels 0-1
- Cytokine_production_phenotype: symbol sa28; levels 0-1
- ECM_regulation_phenotype: symbol sa32; levels 0-1
- FN_Cytosol: symbol sa33; levels 0-1; hgnc 3778; GeneID 2335; UniProt P02751 FN1
- MMPs: symbol sa34; levels 0-1; GeneID 4312; GeneID 4313; GeneID 4314; GeneID 4316; GeneID 4317; GeneID 4318; GeneID 4319; GeneID 4320
- Reactive_stroma_phenotype: symbol sa35; levels 0-1
- Tumor_invasion_phenotype: symbol sa36; levels 0-1
- LOX: symbol sa43; levels 0-1; hgnc 6664; GeneID 4015; UniProt P28300 LOX
- SHH: symbol sa45; levels 0-1; fixed; hgnc 10848; GeneID 6469; UniProt Q15465 SHH
- IHH: symbol sa46; levels 0-1; fixed; hgnc 5956; GeneID 3549; UniProt Q14623 IHH
- GLI1: symbol sa47; levels 0-1; hgnc 4317; GeneID 2735; UniProt P08151 GLI1
- SERPINE1_rna: symbol sa52; levels 0-1; hgnc SERPINE1
- Fibrosis_phenotype: symbol sa54; levels 0-1
- PLG: symbol sa59; levels 0-1; fixed; hgnc 9071; GeneID 5340; UniProt P00747 PLG
- Plasmin: symbol sa60; levels 0-1; hgnc 9071; GeneID 5340; UniProt P00747 PLG
- Matrix_degradation_phenotype: symbol sa61; levels 0-1
- Angiogenesis_phenotype: symbol sa62; levels 0-1
- IL6_Cytosol: symbol sa63; levels 0-1; hgnc 6018; GeneID 3569; UniProt P05231 IL6
- Collagens_Cytosol: symbol sa67; levels 0-1; GeneID 1277; GeneID 1278; GeneID 1280; GeneID 1281; GeneID 1282; GeneID 1284; GeneID 1285; GeneID 1286
- Fibroblast_markers_phenotype: symbol sa70; levels 0-1
- S100A4: symbol sa71; levels 0-1; hgnc 10494; GeneID 6275; UniProt P26447 S100A4
- Formation_of_basement_membrane_phenotype: symbol sa75; levels 0-1
- SLC16A4: symbol sa82; levels 0-1; hgnc 10925; GeneID 9122; UniProt O15374 SLC16A4
- M_lac_L_simple_molecule_Secreted compartment: symbol sa85; levels 0-1
- M_lac_L_simple_molecule_Cytosol: symbol sa87; levels 0-1
- SLC16A4_rna: symbol sa90; levels 0-1; hgnc SLC16A4
- SIRT3: symbol sa92; levels 0-1; hgnc 14931; GeneID 23410; UniProt Q9NTG7 SIRT3
- ROS_production_phenotype: symbol sa93; levels 0-1
- HIF1A: symbol sa94; levels 0-1; hgnc 4910; GeneID 3091; UniProt Q16665 HIF1A
- HIF1A_rna: symbol sa95; levels 0-1; hgnc HIF1A
- SLC2A1: symbol sa98; levels 0-1; hgnc 11005; GeneID 6513; UniProt P11166 SLC2A1
- glucose_ext_simple_molecule: symbol sa99; levels 0-1; fixed
- glucose_simple_molecule: symbol sa100; levels 0-1
- LPA_simple_molecule: symbol sa102; levels 0-1; fixed
- ACTA1_rna: symbol sa103; levels 0-1; hgnc ACTA2
- CNN1: symbol sa105; levels 0-1; hgnc 2155; GeneID 1264; UniProt P51911 CNN1
- CNN1_rna: symbol sa106; levels 0-1; hgnc 2155; GeneID 1264; UniProt P51911 CNN1
- FN_rna: symbol sa108; levels 0-1
- EDN1: symbol sa110; levels 0-1; hgnc 3176; GeneID 1906; UniProt P05305 EDN1
- MYL12A: symbol sa111; levels 0-1; hgnc 16701; GeneID 10627; UniProt P19105 MYL12A
- TAGLN2: symbol sa112; levels 0-1; hgnc 11554; GeneID 8407; UniProt P37802 TAGLN2
- ACTG2: symbol sa113; levels 0-1; hgnc 145; GeneID 72; UniProt P63267 ACTG2
- ACTG2_rna: symbol sa115; levels 0-1; hgnc ACTG2
- MYL12A_rna: symbol sa116; levels 0-1; hgnc 16701; GeneID 10627; UniProt P19105 MYL12A
- EDN1_rna: symbol sa118; levels 0-1; hgnc 3176; GeneID 1906; UniProt P05305 EDN1
- TAGLN2_rna: symbol sa120; levels 0-1; hgnc TAGLN2
- FAP_rna: symbol sa124; levels 0-1; hgnc FAP
- PTGS2: symbol sa128; levels 0-1; hgnc 9605; GeneID 5743; UniProt P35354 PTGS2
- PGE2_simple_molecule_Secreted compartment: symbol sa131; levels 0-1
- PPBP: symbol sa151; levels 0-1; hgnc 9240; GeneID 5473; UniProt P02775 PPBP
- CTGF_Cytosol: symbol sa152; levels 0-1; hgnc 2500; GeneID 1490; UniProt P29279 CCN2
- CXCL8: symbol sa154; levels 0-1; hgnc 6025; GeneID 3576; UniProt P10145 CXCL8
- CCL11: symbol sa155; levels 0-1; hgnc 10619; GeneID 6364; UniProt P78556 CCL20
- CCL11_rna: symbol sa158; levels 0-1; hgnc CCL20
- CXCL8_rna: symbol sa160; levels 0-1; hgnc CXCL8
- IL6_rna: symbol sa162; levels 0-1; hgnc IL6
- PTGS2_rna: symbol sa163; levels 0-1; hgnc PTGS2
- LGALS1: symbol sa167; levels 0-1; fixed; hgnc 6561; GeneID 3956; UniProt P09382 LGALS1
- CCL2_rna: symbol sa169; levels 0-1; hgnc CCL2
- Collagens_rna: symbol sa171; levels 0-1; GeneID 1277; GeneID 1278; GeneID 1280; GeneID 1281; GeneID 1282; GeneID 1284; GeneID 1285; GeneID 1286
- CXCL1_rna: symbol sa174; levels 0-1; hgnc CXCL1
- CXCL1: symbol sa175; levels 0-1; hgnc 4602; GeneID 2919; UniProt P09341 CXCL1
- CCL47: symbol sa176; levels 0-1; hgnc 10627; GeneID 6348; UniProt P10147 CCL3
- CCL8_rna: symbol sa177; levels 0-1; hgnc CCL5
- CC47_gene: symbol sa179; levels 0-1; fixed; hgnc CCL3
- CCL47_rna: symbol sa180; levels 0-1; hgnc CCL3
- CXCL2: symbol sa181; levels 0-1; hgnc 4603; GeneID 2920; UniProt P19875 CXCL2
- CXCL2_rna: symbol sa182; levels 0-1; hgnc CXCL2
- SPP1: symbol sa186; levels 0-1; hgnc 11255; GeneID 6696; UniProt P10451 SPP1
- SMAD2_phosphorylated: symbol sa244; levels 0-1; hgnc 6768; GeneID 4087; UniProt Q15796 SMAD2
- SMAD4: symbol sa245; levels 0-1; hgnc 6770; GeneID 4089; UniProt Q13485 SMAD4
- SMAD2: symbol sa248; levels 0-1; hgnc 6768; GeneID 4087; UniProt Q15796 SMAD2
- SMAD3: symbol sa252; levels 0-1; hgnc 6769; GeneID 4088; UniProt P84022 SMAD3
- TGFB3_rna: symbol sa254; levels 0-1
- TGFBR2_rna: symbol sa256; levels 0-1
- TGFBR2: symbol sa258; levels 0-1; hgnc 11773; GeneID 7048; UniProt P37173 TGFBR2
- SMAD7: symbol sa268; levels 0-1; hgnc 6773; GeneID 4092; UniProt O15105 SMAD7; hgnc SMAD7
- SMAD3_phosphorylated: symbol sa246; levels 0-1; hgnc 6769; GeneID 4088; UniProt P84022 SMAD3
- TIMP1_rna: symbol sa271; levels 0-1; hgnc TIMP1
- TIMP1: symbol sa272; levels 0-1; hgnc 11820; GeneID 7076; UniProt P01033 TIMP1
- EGFR: symbol sa275; levels 0-1; hgnc 3236; GeneID 1956; UniProt P00533 EGFR
- PDGFRA: symbol sa280; levels 0-1
- MIF: symbol sa284; levels 0-1; fixed; hgnc 7097; GeneID 4282; UniProt P14174 MIF
- IkB_phosphorylated: symbol sa300; levels 0-1; GeneID 4792; GeneID 4793; GeneID 4794; UniProt P25963 NFKBIA; UniProt Q15653 NFKBIB; UniProt O00221 NFKBIE
- NFkB_Cytosol: symbol sa301; levels 0-1; hgnc 6548; GeneID 23641; UniProt O95751 LDOC1
- NFkB_Cytosol_active: symbol sa302; levels 0-1; hgnc 6548; GeneID 23641; UniProt O95751 LDOC1
- IRAK1_phosphorylated: symbol sa347; levels 0-1; hgnc 6112; GeneID 3654; UniProt P51617 IRAK1
- TRAF6: symbol sa350; levels 0-1; hgnc 12036; GeneID 7189; UniProt Q9Y4K3 TRAF6
- PTGER2: symbol sa386; levels 0-1; fixed; hgnc 9594; GeneID 5732; UniProt P43116 PTGER2; hgnc PTGER2
- PGE2_simple_molecule_extracellular: symbol sa387; levels 0-1; fixed
- TNF: symbol sa390; levels 0-1; fixed; hgnc 11892; GeneID 7124; UniProt P01375 TNF
- LDH_L: symbol sa422; levels 0-1; hgnc 6535; GeneID 3939; UniProt P00338 LDHA
- PLAU: symbol sa424; levels 0-1; hgnc 9052; GeneID 5328; UniProt P00749 PLAU
- PIP2_simple_molecule: symbol sa434; levels 0-1
- PIP3_simple_molecule: symbol sa435; levels 0-1
- ARHGEF7: symbol sa445; levels 0-1; GeneID 5295; GeneID 5296; UniProt P27986 PIK3R1; UniProt O00459 PIK3R2
- p110: symbol sa446; levels 0-1; GeneID 5290; GeneID 79980; GeneID 5291; GeneID 5293; GeneID 5294; UniProt P42336 PIK3CA; UniProt Q9H410 DSN1; UniProt P42338 PIK3CB
- Migation_into_the_tumor_phenotype: symbol sa447; levels 0-1
- p38_phosphorylated: symbol sa463; levels 0-1; GeneID 5600; GeneID 79980; GeneID 6300; GeneID 5603; GeneID 1432; UniProt Q15759 MAPK11; UniProt Q9H410 DSN1; UniProt P53778 MAPK12
- STAT3_phosphorylated: symbol sa464; levels 0-1; hgnc 11364; GeneID 6774; UniProt P40763 STAT3
- WNT7: symbol sa468; levels 0-1; fixed; hgnc WNT7
- CAV3: symbol sa469; levels 0-1; hgnc 1527; GeneID 857; UniProt Q03135 CAV1
- AKT1S1_phosphorylated: symbol sa437; levels 0-1; GeneID 207; GeneID 208; GeneID 10000; UniProt P31749 AKT1; UniProt P31751 AKT2; UniProt Q9Y243 AKT3
- CCDC88A_phosphorylated: symbol sa472; levels 0-1; hgnc CCDC88A
- S100A4_rna: symbol sa476; levels 0-1; hgnc S100A4
- MIR21_antisense_rna: symbol sa479; levels 0-1; hgnc MIR21
- TNC_rna: symbol sa488; levels 0-1; hgnc TNC
- CXCL12_rna: symbol sa491; levels 0-1; hgnc CXCL12
- BMP4_rna: symbol sa493; levels 0-1; hgnc BMP4
- BMP4: symbol sa494; levels 0-1; hgnc 1071; GeneID 652; UniProt P12644 BMP4
- IL6R_rna: symbol sa500; levels 0-1; hgnc IL6R
- gp130_rna: symbol sa501; levels 0-1; hgnc IL6ST
- CXCL5: symbol sa502; levels 0-1; hgnc 10642; GeneID 6374; UniProt P42830 CXCL5
- PPBP_rna: symbol sa504; levels 0-1; hgnc PPBP
- CXCL5_rna: symbol sa506; levels 0-1; hgnc CXCL5
- gp130: symbol sa508; levels 0-1; hgnc 6021; GeneID 3572; UniProt P40189 IL6ST
- IL6R: symbol sa509; levels 0-1; hgnc 6019; GeneID 3570; UniProt P08887 IL6R
- SMURF1: symbol sa513; levels 0-1; hgnc 16807; GeneID 57154; UniProt Q9HCE7 SMURF1
- SMURF2: symbol sa514; levels 0-1; hgnc 16807; GeneID 57154; UniProt Q9HCE7 SMURF1
- EP300: symbol sa516; levels 0-1; hgnc 3373; GeneID 2033; UniProt Q09472 EP300
- EP300_rna: symbol sa518; levels 0-1; hgnc EP300
- EGR1: symbol sa519; levels 0-1; hgnc 3238; GeneID 1958; UniProt P18146 EGR1
- ERK1/2_phosphorylated: symbol sa529; levels 0-1; GeneID 5595; GeneID 79980; GeneID 5594; UniProt P27361 MAPK3; UniProt Q9H410 DSN1; UniProt P28482 MAPK1
- Fibroblast_proliferation_phenotype: symbol sa530; levels 0-1
- IL1A: symbol sa534; levels 0-1; fixed; hgnc 5991; GeneID 3552; UniProt P01583 IL1A
- IL1B_rna: symbol sa536; levels 0-1; hgnc IL1B
- TSLP_rna: symbol sa555; levels 0-1; hgnc TSLP
- MMP2: symbol sa562; levels 0-1; hgnc 7166; GeneID 4313; UniProt P08253 MMP2
- MMP14: symbol sa563; levels 0-1; hgnc 7160; GeneID 4323; UniProt P50281 MMP14
- MMP14_rna: symbol sa565; levels 0-1; hgnc MMP14
- Collagens_extracellular: symbol sa568; levels 0-1; fixed; GeneID 1277; GeneID 1278; GeneID 1280; GeneID 1281; GeneID 1282; GeneID 1284; GeneID 1285; GeneID 1286
- ILK_Cytosol: symbol sa572; levels 0-1; hgnc 6040; GeneID 3611; UniProt Q13418 ILK; hgnc ILK
- ILK_Cytosol_active: symbol sa573; levels 0-1; hgnc 6040; GeneID 3611; UniProt Q13418 ILK
- TGFBR2_ubiquitinated: symbol sa578; levels 0-1; hgnc 11773; GeneID 7048; UniProt P37173 TGFBR2
- SP1: symbol sa586; levels 0-1; hgnc 11255; GeneID 6696; UniProt P10451 SPP1
- ITGB5: symbol sa587; levels 0-1; hgnc 6160; GeneID 3693; UniProt P18084 ITGB5
- ITGAV: symbol sa588; levels 0-1; fixed; hgnc 6150; GeneID 3685; UniProt P06756 ITGAV
- ITGB5_rna: symbol sa590; levels 0-1; hgnc ITGB5
- ETS1: symbol sa592; levels 0-1; hgnc 3488; GeneID 2113; UniProt P14921 ETS1
- FN_extracellular: symbol sa595; levels 0-1; fixed; hgnc 3778; GeneID 2335; UniProt P02751 FN1
- PTK2_phosphorylated_phosphorylated: symbol sa596; levels 0-1; hgnc 9611; GeneID 5747; UniProt Q05397 PTK2
- PTK2_phosphorylated: symbol sa597; levels 0-1; hgnc 9611; GeneID 5747; UniProt Q05397 PTK2
- SRC_phosphorylated: symbol sa599; levels 0-1; hgnc 11283; GeneID 6714; UniProt P12931 SRC
- ITGB5_ubiquitinated: symbol sa609; levels 0-1; hgnc 6160; GeneID 3693; UniProt P18084 ITGB5
- ITGB1: symbol sa611; levels 0-1; hgnc 6153; GeneID 3688; UniProt P05556 ITGB1
- ITGB1_rna: symbol sa613; levels 0-1; hgnc ITGB1
- ITGA11: symbol sa620; levels 0-1; hgnc 6136; GeneID 22801; UniProt Q9UKX5 ITGA11
- ITGA11_rna: symbol sa621; levels 0-1; hgnc ITGA11
- MMP13_rna: symbol sa626; levels 0-1; hgnc MMP13
- MMP13: symbol sa627; levels 0-1; hgnc 7159; GeneID 4322; UniProt P45452 MMP13
- ROCK: symbol sa635; levels 0-1; GeneID 6093; GeneID 9475; UniProt Q13464 ROCK1; UniProt O75116 ROCK2
- VTN: symbol sa648; levels 0-1; fixed; hgnc 12724; GeneID 7448; UniProt P04004 VTN
- LTBP: symbol sa655; levels 0-1; GeneID 4052; GeneID 4053; GeneID 4054; GeneID 8425; UniProt Q14766 LTBP1; UniProt Q14767 LTBP2; UniProt Q9NS15 LTBP3; UniProt Q8N2S1 LTBP4
- LAP: symbol sa656; levels 0-1; hgnc 11776; GeneID 7050; UniProt Q15583 TGIF1
- TGFB3_Cytosol: symbol sa660; levels 0-1; GeneID 7040; GeneID 7042; GeneID 7043; UniProt P01137 TGFB1; UniProt P61812 TGFB2; UniProt P10600 TGFB3
- IGF2_rna: symbol sa664; levels 0-1; hgnc IGF2
- LOX_rna: symbol sa669; levels 0-1; hgnc LOX
- MYLK_phosphorylated: symbol sa678; levels 0-1; GeneID 4638; GeneID 85366; UniProt Q15746 MYLK; UniProt Q9H1R3 MYLK2
- Actomyosin_contractility_phenotype: symbol sa692; levels 0-1
- OSM: symbol sa694; levels 0-1; fixed; hgnc 8506; GeneID 5008; UniProt P13725 OSM
- MRCK: symbol sa699; levels 0-1; GeneID 8476; GeneID 9578; UniProt Q5VT25 CDC42BPA; UniProt Q9Y5S2 CDC42BPB
- LIF_rna: symbol sa708; levels 0-1; hgnc LIF
- LIF_extracellular: symbol sa712; levels 0-1; fixed; hgnc 6596; GeneID 3976; UniProt P15018 LIF
- IFNG: symbol sa412; levels 0-1; fixed; hgnc 5438; GeneID 3458; UniProt P01579 IFNG
- STAT3: symbol sa693; levels 0-1; hgnc 11364; GeneID 6774; UniProt P40763 STAT3
- IL11_rna: symbol sa723; levels 0-1; hgnc IL11
- JAK2_phosphorylated: symbol sa725; levels 0-1; hgnc 6192; GeneID 3717; UniProt O60674 JAK2
- proPLAU_extracellular: symbol sa728; levels 0-1; fixed; hgnc 9052; GeneID 5328; UniProt P00749 PLAU
- VEGFA_Cytosol: symbol sa729; levels 0-1; hgnc 12680; GeneID 7422; UniProt P15692 VEGFA
- VEGFA_rna: symbol sa731; levels 0-1; hgnc VEGFA
- MIR205_antisense_rna: symbol sa732; levels 0-1; fixed; hgnc MIR205
- SPP1_rna: symbol sa740; levels 0-1; hgnc SPP1
- PDGFRA_rna: symbol sa743; levels 0-1

This is Aghakhani2022 - Human breast cancer-associated fibroblast model (BioModels MODEL2307090001).

Publication: doi:10.1101/2023.05.11.540378

Created by CaSQ 1.1.4 (part 1 of 4)